SBML model, repository sybila/biodivine-boolean-models: Azpeitia2010 - Gene regulatory network to maintain the root  stem cell niche (RSCN_GRN_2010d)


Species
- SCR: levels 0-1
- PLT: levels 0-1
- ARF: levels 0-1
- AUXIAA: levels 0-1
- AUXIN: levels 0-1
- SHR: levels 0-1
- JKD: levels 0-1
- MGP: levels 0-1
- WOX5: levels 0-1
- CLEX: levels 0-1

Logical rules
- SCR: level 1 if SHR = 1 and SCR = 1; otherwise 0
   inputs: SCR (regulates), SHR (regulates)
- PLT: level 1 if ARF = 1; otherwise 0
   inputs: ARF (regulates)
- ARF: level 1 if AUXIAA = 0; otherwise 0
   inputs: AUXIAA (regulates)
- AUXIAA: level 1 if AUXIN = 0; otherwise 0
   inputs: AUXIN (regulates)
- JKD: level 1 if SHR = 1 and SCR = 1; otherwise 0
   inputs: SCR (regulates), SHR (regulates)
- MGP: level 1 if SHR = 1 and SCR = 1 and WOX5 = 0; otherwise 0
   inputs: SCR (regulates), SHR (regulates), WOX5 (regulates)
- WOX5: level 1 if ARF = 1 and SHR = 1 and SCR = 1 and CLEX = 0; otherwise 0
   inputs: SCR (regulates), ARF (regulates), SHR (regulates), CLEX (regulates)
- CLEX: level 1 if SHR = 1 and CLEX = 1; otherwise 0
   inputs: SHR (regulates), CLEX (regulates)